Meiosis
Organism: Homo sapiens
Source: UniProt keyword, keyword

Members (112):
1. ANKRD31, ASZ1, AURKC, BRDT, BRME1, BUB3, CCNB1IP1, CCNB3, CDK2, CNTD1, DDX4, DMC1, EXD1, EXO1, FAM9B, FBXO43, FKBP6, FOXJ2, FOXJ3, H1-8, H2AX, HFM1, HORMAD1, HORMAD2, HSF5, IHO1, KASH5, KCTD19, KLHDC3, LSM14B, MAEL, MAJIN, MARF1, MCMDC2, MEI1, MEI4, MEIKIN, MEIOB, MEIOC, MEIOSIN, MND1, MNS1, MRE11, MSH4, MSH5, NBN, NEK2, OSGIN2, PIWIL1, PIWIL2
2. PIWIL3, PIWIL4, PLD6, PPP2CA, PRDM9, PRR19, PSMC3IP, RAD21L1, RAD50, RAD51AP1, RBBP8, RBM46, RBM7, REC114, REC8, REDIC1, RNF212, RNF212B, RPL10L, RSPH1, SGO2, SHOC1, SIRT2, SIX6OS1, SLC26A8, SMC1A, SMC1B, SMC3, SPATA22, SPIN1, SPO11, SPO16, STAG2, STAG3, STRA8, SUN1, SUN2, SYCE1, SYCE1L, SYCE2, SYCE3, SYCP1, SYCP2, SYCP3, TDRD1, TDRD12, TDRD9, TERB1, TESMIN, TEX11
3. TEX12, TEX15, TEX19, TOP6BL, TRIP13, UTP14C, WBP2NL, WEE2, YTHDC2, ZNF318, ZNF541, ZSCAN21